Organism: Homo sapiens
Source: PhosphoSitePlus regulatory sites

Modified sites with a known effect (1):
- S110 phosphorylation: VQGQVPIsPEPLQRP | function: molecular association, regulation | process: cell cycle regulation | protein binding: CDC20 (induced) | PMID 21743465

Protein: CUEDC2 (CUE domain containing 2)
UniProt: Q9H467
